Lyn: innate immunity interactions
Curated in InnateDB. Organism: Mus musculus.

Fyn, Lat, Lyn and Pik3r1 forms a complex (complex assembly; Pik3r1 DNA). cosedimentation through density gradient, mast cell, bone marrow, PMID 12089510
Lilrb3, Ptpn6, and Lyn forms a complex (complex assembly). anti bait coimmunoprecipitation, macrophage, bone marrow, PMID 19687229
Ms4a2 physically associates with Lyn (physical association; Ms4a2 DNA). anti bait coimmunoprecipitation, mononuclear cell, bone marrow, PMID 15355979
Ms4a2 physically associates with Lyn (physical association; Ms4a2 DNA). anti bait coimmunoprecipitation, mononuclear cell, bone marrow, PMID 16272347; anti bait coimmunoprecipitation, mast cell, bone marrow, PMID 12089510
Ms4a2 physically associates with Lyn (physical association; Ms4a2 DNA). pull down, mononuclear cell, bone marrow, PMID 15355979